Level of organisation: Tissue
Organ: ovarian follicle
Component: process regulation of steroid hormone biosynthetic process (GO:0090030), object 17beta-estradiol (CHEBI:16469), action increased
Upstream events: Increase, Gonadotropins concentration in plasma
Downstream events: Plasma estradiol, increased
Taxa (evidence): mammals (moderate)
Life stages: Adult, reproductively mature (moderate), Juvenile (moderate)
Sex: Unspecific (high)

Name: Increased, estradiol (E2) production in ovaries
Key event 2402, AOP-Wiki

Part of:
- Activation, estrogen receptor alpha leads to persistent vaginal cornification via increased kisspeptin release (AOP 623, as key event)
- Activation, estrogen receptor alpha leads to increased uterine weight via earlier proliferation of cells of the uterine lining (AOP 637, as key event)
- Activation, estrogen receptor alpha leads to precocious puberty via increased kisspeptin release (AOP 639, as key event)
- Activation, estrogen receptor alpha leads to decreased fertility via prolonged estrus cycle (AOP 640, as key event)

How it works:
Production of estradiol (E2) by the ovaries has been well-established by the two-cell, two gonadotropin model of steroid biosynthesis (for review see Drummond 2006; Kimura et al. 2007; Palermo 2007; Beevors et al. 2024). Luteinizing hormone stimulates steroid production in theca cells, with follicle-stimulating hormone stimulates steroid production in granulosa cells, resulting in increased estradiol production in ovaries.
Table 1: List of steroid synthesis enzymes with identifier of enzyme (Uniprot, 2025).
Enzyme | Identifier
Steroidogenic acute regulatory protein, mitochondrial (STAR) |
Cholesterol side-chain cleavage enzyme, mitochondrial (CYP11A) | EC:1.14.15.6
3 beta-hydroxysteroid dehydrogenase (3B-HSD) | EC:1.1.1.145
Steroid 17-alpha-hydroxylase (CYP17A1) | EC:1.14.14.19
17-beta-hydroxysteroid dehydrogenase (17B-HSD) | EC:1.1.1.105
Aromatase (CYP19A1) | EC:1.14.14.14
3-oxo-5-alpha-steroid 4-dehydrogenase 2 (SRD5A2) | EC:1.3.1.22

How it is measured or detected:
Estradiol can be measured via immunoassay, mass spectrometry or Western blotting, with immunoassay the preferred technique (for review of techniques see Rosner et al. 2013). Studies that utilized immunoassay include (Sashida and Johnson 1976; Spears et al. 1998; Li et al. 2008; Murray et al. 2008; Gan et al. 2024), and include commercially available ELISA kits (e.g. Neogen 402110; ALPCO 11-ESTHU-E01; Cayman Chemical 501890). Mention of trade names or commercial products does not constitute endorsement or recommendation for use.
Since estradiol is generally synthesized from other steroids, real time PCR is generally not used, but transcription of key steroid biosynthesis genes, particularly cyp19 (aromatase) would be an indirect – and only semi-quantitative indicator of potential changes in estradiol hormone levels.
Enzymes involved in steroid biosynthesis in the ovaries can also be studied via immunoassay, Western blotting, or real time PCR (studies that utilized this approach include Li et al. 2008; Gan et al. 2024).

Taxonomic applicability:
Life Stage: Adult, reproductively mature, juveniles.
Sex: Applies to females as specific to ovaries.
Taxonomic: Primarily studied in laboratory rodents and humans. Plausible for most mammals due to conserved hormone pathways regulating hypothalamus-pituitary-gonadal axis processes. Estradiol production in ovaries is widespread among vertebrates, including mammals (Bondesson et al. 2015), birds (Hanlon et al. 2022), fish (Li et al. 2019), reptiles (Cruz-Cano et al. 2023), and amphibians (Bondesson et al. 2015).

References:
Beevors LI, Sundar S, Foster PA. 2024. Steroid metabolism and hormonal dynamics in normal and malignant ovaries. Essays in Biochemistry 68(4): 491-507.
Bondesson M, Hao R, Lin CY, Williams C, Gustafsson JA. 2015. Estrogen receptor signaling during vertebrate development. Biochimica et Biophysica Acta 1849(2): 142-151.
Cruz-Cano NB, Sanchez-Rivera UA, Alvarez-Rodriguez C, Cardenas-Leon M, Martinez-Torres M. 2023. Sex steroid receptors in the ovarian follicles of the lizard Sceloporus torquatus. Zygote. 31(4): 386-392.
Drummond AE. 2006. The role of steroids in follicular growth. Reproductive Biology and Endocrinology 4:16.
Gan H, Lan H, Hu Z, Zhu B, Sun L, Jiang Y, Wu L, Liu J, Ding Z, Ye X. 2024. Triclosan induces earlier puberty onset in female mice via interfering with L-type calcium channels and activating Pik3cd. Ecotoxicology and Environmental Safety 269: 115772.
Hanlon C, Ziezold CJ, Bedecarrats GY. 2022. The Diverse Roles of 17β-Estradiol in Non-Gonadal Tissues and Its Consequential Impact on Reproduction in Laying and Broiler Breeder Hens. Frontiers in Physiology 13: 942790.
Kimura S, Matsumoto T, Matsuyama R, Shiina H, Sato T, Takeyama K, Kato S. 2007. Androgen receptor function in folliculogenesis and its clinical implication in premature ovarian failure. Trends in Endocrinology and Metabolism 18(5): 183-189.
Li M, Sun L, Wang D. 2019. Roles of estrogens in fish sexual plasticity and sex differentiation. General and Comparative Endocrinology 277: 9-16.
Li Z, Li T, Leng Y, Chen S, Liu Q, Feng J, Chen H, Huang Y, Zhang Q. 2018. Hormonal changes and folliculogenesis in female offspring of rats exposed to cadmium during gestation and lactation. Environmental Pollution 238: 336-347.
Murray AA, Swales AK, Smith RE, Molinek MD, Hillier SG, Spears N. 2008. Follicular growth and oocyte competence in the in vitro cultured mouse follicle: effects of gonadotrophins and steroids. MHR-Basic Science of Reproductive Medicine 14(2): 75-83.
Palermo R. 2007. Differential actions of FSH and LH during folliculogenesis. Reproductive BioMedicine Online 15(3): 326-337.
Rosner W, Hankinson SE, Sluss PM, Vesper HW, Wierman ME. 2013. Challenges to the measurement of estradiol: an endocrine society position statement. The Journal of Clinical Endocrinology and Metabolism. 98(4): 1376-1387.
Sashida T, Johnson DC. 1976. Stimulation of the estrogen synthesizing system of the immature rat ovary by exogenous and endogenous gonadotropins. Steroids 27(4): 469-79.
Spears N, Murray AA, Allison V, Boland NI, Gosden RG. 1998. Role of gonadotrophins and ovarian steroids in the development of mouse follicles in vitro. Journal of Reproduction and Fertility 113(1): 19-26.
The UniProt Consortium. UniProt: the Universal Protein Knowledgebase in 2025. https://www.uniprot.org/ (retrieved 2 November 2025).
NOTE: Italics indicate edits from John Frisch January 2026. A full list of updates can be found in the Change Log on the View History page.